Spermidine synthase (speE, PA1687); also called Putrescine aminopropyltransferase, PAPT, SPDSY

Organism: Pseudomonas aeruginosa PAO1
General function: Involved in catalytic activity
Specific function: Catalyzes the production of spermidine from putrescine and decarboxylated S-adenosylmethionine (dcSAM), which serves as an aminopropyl donor

Metabolites
5'-Methylthioadenosine; Aminopropylcadaverine; Cadaverine; Decarboxy-SAM; Ethylenediamine; Hydrogen ion; Putrescine; S-Adenosylmethioninamine; Spermidine; Spermine

Gene Ontology
Function: catalytic activity